Subunit: NSMCE1
Organism: Homo sapiens

Complexes listed under this subunit:
- NSMCE1, NSMCE3 [PDB; PDB:5wy5, PDB:5hvq]
- Smc5-Smc6 complex: SMC5, EID3, NSMCE1, NSMCE2, NSMCE3, SMC6, NSMCE4A [Compleat; PMID 18086888]
- SMC5/6: SMC5, NSMCE1, NSMCE2, NSMCE3, SMC6, NSMCE4A [Compleat, KEGG-MEDICUS, SIGNOR, hu.MAP2; PMID 18086888]
- SMC5-SMC6 SUMO ligase complex, EID3 variant: SLF2, SMC5, EID3, NSMCE1, NSMCE2, NSMCE3, SMC6, SLF1 [ComplexPortal; PMID 32389690, 14755292, 27427983; PDB:7T5P]
- SMC5-SMC6 SUMO ligase complex, NSE4EA variant: SLF2, SMC5, NSMCE1, NSMCE2, NSMCE3, SMC6, SLF1, NSMCE4A [ComplexPortal; PMID 32389690, 14755292, 27427983; PDB:7T5P]